Automatic matches of the figure's words to Homo sapiens gene names (unchecked): SELENOP, ADO, PSTK, CBS, ARR3

Caption: Structure of the SELENOP and selenocysteine synthesis pathway. (A) Domain structure of human SELENOP. The Se content estimated from SELENOP- and eGPX-deficient human plasma is shown in the left panel. (B) Selenocysteine synthesis pathway. SeMet is converted to Sec with Met-metabolizing enzymes without discrimination with Met. Inorganic Se is produced with Sec lyase and used for the synthesis of Sec.
Paper: Selenium Transport Mechanism via Selenoprotein P—Its Physiological Role and Related Diseases. Yoshiro Saito. Front Nutr. 2021;8:685517. PMC8193087, F1
Pathway figure: Selenium Transport Mechanism via Selenoprotein P—Its Physiological Role and Related Diseases
